# KDO transferase III
KEGG ortholog K12981
Symbol: waaZ, rfaZ
EC: 2.4.99.-

Pathways:
* Lipopolysaccharide biosynthesis (map00540)

Functional classification:
* KEGG Orthology (KO) > Brite Hierarchies > Protein families: metabolism > Lipopolysaccharide biosynthesis proteins
* Lipopolysaccharide biosynthesis proteins > Core region

Genes in model organisms:
* Escherichia coli K-12 MG1655: waaZ

Cross-references:
* CAZy: GT73

References:
* Klena JD et al. Comparison of lipopolysaccharide biosynthesis genes rfaK, rfaL, rfaY, and rfaZ of Escherichia coli K-12 and Salmonella typhimurium. J Bacteriol 174:4746-52 (1992) PMID:1624462
* Klein G et al. Molecular basis of lipopolysaccharide heterogeneity in Escherichia coli: envelope stress-responsive regulators control the incorporation of glycoforms with a third 3-deoxy-alpha-D-manno-oct-2-ulosonic acid and rhamnose. J Biol Chem 286:42787-807 (2011) doi:10.1074/jbc.M111.291799
